Possible Homo sapiens genes, matched automatically to the figure's text: BAK1

Caption: Molecular Dynamics of Nematode Feeding Site Formation. The formation of nematode feeding sites involves complex molecular reprogramming of host root cells, modulated by nematode effectors, plant immune signaling, and hormonal cross-talk. Pattern recognition receptors (PRRs) such as BAK1 detect pathogen/nematode-associated molecular patterns (PAMPs/NAMPs), activating MAPK cascades and initiating PAMP-triggered immunity. Effectors secreted by the nematodes subvert host defenses by targeting immune receptors (NB-LRRs), transcription factors, and hormonal pathways, suppressing defense responses, and enabling feeding site development. Key effectors include Mi2G02, which interacts with GT-3a to repress defense gene expression via inhibition of the 26S proteasome. 16D10 targets the SCARECROW-like transcription factors (SCL-TF) to promote root cell differentiation. 10A07 binds to IAA16 and interacts with IPK kinase to modulate nuclear translocation and the auxin pathway. Hs19C07 stimulates auxin through LAX3, leading to cell wall remodeling via CWDE activation. Additionally, Mi-ISC-1 suppresses salicylic acid (SA) accumulation by degrading isochorismate, a key SA precursor [119]. SlWRKY45 represses JA biosynthesis by interacting with JAZ proteins and downregulating AOC, reducing JA-mediated defenses [129]. Ethylene signaling (ETR1) modulates cytokinin response and syncytium formation through ARR factors. Together, these interactions reflect the nematode's capacity to manipulate ROS signaling, hormone transport, and transcriptional networks to establish and maintain specialized feeding sites, exploiting the developmental plasticity of host cells. NB-LRRs, nucleotide-binding leucine-rich repeat receptor Created in https://BioRe nder.com
Paper: Cellular plasticity and transcriptional reprogramming in plant-nematode interactions: insights into feeding site formation and plant defense. Abdulmujib Gboyega Yusuf, et al. Crop Health. 2025 Dec;3(1). PMC12825948, F2
Pathway figure: Molecular Dynamics of Nematode Feeding Site Formation
